Reaction: Reduced-Flavoproteins + androst-4-ene-3,17-dione + O2 = Oxidized-Flavoproteins + 19-hydroxyandrost-4-ene-3,17-dione + H2O
Not balanced or not checked.
Compounds:
- Reduced-Flavoproteins (MNXM728243; seedM:cpd28070), C12H11N4O2*, charge 0, SMILES [*]N1C2=CC(C)=C(C)C=C2NC2C(=O)NC(=O)N=C21
- androst-4-ene-3,17-dione (MNXM730402; chebi:16422), C19H26O2, charge 0, SMILES C[C@]12CCC(=O)C=C1CC[C@@H]1[C@@H]2CC[C@]2(C)C(=O)CC[C@@H]12
- O2 (MNXM735438; chebi:15379), O2, charge 0, SMILES O=O
- Oxidized-Flavoproteins (MNXM729102; seedM:cpd27744), C12H9N4O2*, charge 0, SMILES [*]N1C2=CC(C)=C(C)C=C2N=C2C(=O)NC(=O)N=C21
- 19-hydroxyandrost-4-ene-3,17-dione (MNXM90384; chebi:27576), C19H26O3, charge 0, SMILES C[C@]12CC[C@H]3[C@@H](CCC4=CC(=O)CC[C@@]43CO)[C@@H]1CCC2=O
- H2O (WATER; mnx:WATER), H2O, charge 0, SMILES [H]O[H]

The same reaction in each source database:
- ModelSEED: O2 + Androstenedione + Reduced-Flavoproteins = H2O + H+ + 19-Hydroxyandrostenedione + Oxidized-Flavoproteins

Names: androstenedione 19-hydroxylase; RXN66-344.c; RXN66-344.r; unspecific monooxygenase
EC numbers: 1.14.14.1 (unspecific monooxygenase)
Source identifiers: ModelSEED rxn26974, ModelSEED rxn37824
MetaNetX MNXR177936
